A 69024
Rattus norvegicus, Comparative Toxicogenomics Database, MeSH C061450

Interactions in context:
- A 69024 binds to and results in decreased activity of DRD1 protein (PMID 1418306)
